Curated chemical-gene interactions, Comparative Toxicogenomics Database
Organism: Rattus norvegicus

Interactions in context:
- [AKR1B8 protein co-treated with NADP] affects the reduction of the compound (PMID 18845131)

Compound: 3-deoxyglucosone (MeSH C016350)
